MNXR173554: SN38 glucuronide glucuronosohydrolase

Reaction: beta-D-glucuronate (MNXM728682) + SN-38 (MNXM735019) = SN-38 O-beta-D-glucuronide (MNXM7773) + H2O (WATER)
Mass and charge balanced.
EC numbers: 3.2.1.31 (beta-glucuronidase)

The same reaction in each source database:
- ModelSEED rxn15727 (SN38 glucuronide glucuronosohydrolase; R08260): H2O + SN-38G = beta-D-Glucuronic acid + SN-38
